A biochemical reaction

Equation
Propionyladenylate + CoA <=> AMP + Propanoyl-CoA

Compounds
CoA (C00010, C21H36N7O16P3S)
AMP (C00020, C10H14N5O7P)
Propanoyl-CoA (C00100, C24H40N7O17P3S)
Propionyladenylate (C05983, C13H18N5O8P)

Substrate-product pairs
CoA / Propanoyl-CoA (RC00004)
AMP / Propionyladenylate (RC00070)
Propanoyl-CoA / Propionyladenylate (RC02816)

Pathways
Propanoate metabolism (map00640)

Name of this reaction: propionyladenylate:CoA propionyltransferase
KEGG reaction R00926

Enzymes
acetate---CoA ligase (EC 6.2.1.1)
propionate---CoA ligase (EC 6.2.1.17)

Orthologs
acetyl-CoA synthetase (ACSS1_2, acs, K01895): human ACSS2, ACSS1; budding yeast ACS1, ACS2; Arabidopsis ACS; E. coli acs
propionyl-CoA synthetase (ACSS3, prpE, K01908): human ACSS3; E. coli prpE

Comment
the second step of two-step reaction (see R00925, R01354+R00926)
following after R01354
